Measured equilibrium constants and enthalpies of enzyme-catalysed reactions
inosine(aq) + orthophosphate(aq) = hypoxanthine(aq) + D-ribose 1-phosphate(aq)
  Kim Y.-A.; King M.T.; Teague W.E. Jr.; Rufo G.A. Jr.; Veech R.L.; Passonneau J.V.; Am. J. Physiol.; 262 E344 (1992). Method: HPLC and enzymatic assay. Buffer: Mops.
  - K' 0.0164, T 311.15 K, pH 7, pMg 3, I 0.25 M, rating A
inosine(aq) + orthophosphate(aq) = hypoxanthine(aq) + D-ribose 1-phosphate(aq)
  Salamone S.J.; Jordan F.; Jordan R.R.; Arch. Biochem. Biophys.; 217 139 (1982). Method: NMR.
  - K' 0.038, T 310.15 K, pH 7.1, rating C
inosine(aq) + orthophosphate(aq) = hypoxanthine(aq) + D-ribose 1-phosphate(aq)
  47KAL Method: spectrophotometry.
  - K' 0.019, T 303.15 K, pH 7.5, rating B
inosine(aq) + orthophosphate(aq) = hypoxanthine(aq) + D-ribose 1-phosphate(aq)
  Murakami K.; Tsushima K.; Biochim. Biophys. Acta; 384 390 (1975). Method: spectrophotometry. Buffer: Tris (0.10 mol dm-3) + HCl.
  - K' 0.048, T 310.15 K, pH 7.5, rating B
inosine(aq) + orthophosphate(aq) = hypoxanthine(aq) + D-ribose 1-phosphate(aq)
  Jensen K.F.; Nygaard P.; Eur. J. Biochem.; 51 253 (1975). Method: chromatography and radioactivity. Buffer: Tris (0.025 mol dm-3) + succinate.
  - K' 0.0175, T 310.15 K, pH 7.1, rating C
inosine(aq) + orthophosphate(aq) = hypoxanthine(aq) + D-ribose 1-phosphate(aq)
  de Verdier C.-H.; Gould B.J.; Biochim. Biophys. Acta; 68 333 (1963). Method: radioactivity and spectrophotometry. Buffer: Tris + phosphate.
  - K' 0.025, T 310.15 K, pH 7, rating C
nicotinamide(aq) + D-ribose 1-phosphate(aq) = nicotinamide riboside(aq) + orthophosphate(aq)
  Rowen J.W.; Kornberg A.; J. Biol. Chem.; 193 497 (1951). Method: fluorimetry and spectrophotometry. Buffer: glycylglycine (0.05 mol dm-3).
  - K' 0.00036, T 298.15 K, pH 7.4, rating C
guanosine(aq) + orthophosphate(aq) = guanine(aq) + D-ribose 1-phosphate(aq)
  Kim Y.-A.; King M.T.; Teague W.E. Jr.; Rufo G.A. Jr.; Veech R.L.; Passonneau J.V.; Am. J. Physiol.; 262 E344 (1992). Method: HPLC and enzymatic assay. Buffer: Mops.
  - K' 0.00926, T 311.15 K, pH 7, pMg 3, I 0.25 M, rating A
adenosine(aq) + orthophosphate(aq) = adenine(aq) + D-ribose 1-phosphate(aq)
  Sakai T.; Yorifuji T.; Tochikura T.; Ogata K.; Agr. Biol. Chem.; 31 533 (1967). Method: electrophoresis. Buffer: Tris (0.04 mol dm-3) + HCl.
  - K' 0.063, T 310.15 K, pH 7, rating C
  - K' 0.12, T 310.15 K, pH 9, rating C
adenosine(aq) + orthophosphate(aq) = adenine(aq) + D-ribose 1-phosphate(aq)
  Camici M.; Sgarrella F.; Ipata P.L.; Mura U.; Arch. Biochem. Biophys.; 205 191 (1980). Method: spectrophotometry. Buffer: Tris (0.107 mol dm-3) + HCl.
  - K' 0.00541, T 298.15 K, pH 7, rating B
xanthosine(aq) + orthophosphate(aq) = xanthine(aq) + D-ribose 1-phosphate(aq)
  Kim Y.-A.; King M.T.; Teague W.E. Jr.; Rufo G.A. Jr.; Veech R.L.; Passonneau J.V.; Am. J. Physiol.; 262 E344 (1992). Method: HPLC and enzymatic assay. Buffer: Mops.
  - K' 0.0156, T 311.15 K, pH 7, pMg 3, I 0.25 M, rating A
2'-deoxyinosine(aq) + orthophosphate(aq) = hypoxanthine(aq) + 2-deoxy--D-ribose 1-phosphate(aq)
  Friedkin M.; J. Biol. Chem.; 184 449 (1950). Method: spectrophotometry. Buffer: Tris (0.03 mol dm-3) + HCl.
  - K' 0.019, T 297.15 K, pH 7.4, rating C
2'-deoxyinosine(aq) + orthophosphate(aq) = hypoxanthine(aq) + 2-deoxy--D-ribose 1-phosphate(aq)
  de Verdier C.-H.; Gould B.J.; Biochim. Biophys. Acta; 68 333 (1963). Method: radioactivity and spectrophotometry. Buffer: Tris + phosphate.
  - K' 0.03, T 310.15 K, pH 7, rating C
2 '-deoxyinosine(aq) + orthophosphate(aq) = hypoxanthine(aq) + 2-deoxy--D-ribose 1-phosphate(aq)
  Friedkin M.; J. Biol. Chem.; 184 449 (1950). Method: spectrophotometry.
  - K' 0.019, T 297.15 K, pH 7.4, rating B

Thermodynamics of the reactions of purine-nucleoside phosphorylase (EC 2.4.2.1), NIST TECRDB.